Cholesterol biosynthesis in Xenopus laevis (African clawed frog)

Class: Steroid biosynthesis

Member: 7-dehydrocholesterol reductase, gene dhcr7, UniProt Q7ZXH1, EC 1.3.1.21
  7-dehydrocholesterol + NADPH + H(+) => cholesterol + NADP(+) [RHEA:23984]
  7-dehydrodesmosterol + NADPH + H(+) => desmosterol + NADP(+) [RHEA:46740]
  Location: Endoplasmic reticulum membrane; Multi-pass membrane protein
  Evidence for the pathway: by similarity
